Ortholog: polysaccharide biosynthesis protein VpsI
KEGG ortholog K20922
Symbol: vpsI

[Pathways]
Exopolysaccharide biosynthesis (map00543)
Biofilm formation - Vibrio cholerae (map05111)

[Functional classification]
KEGG Orthology (KO) > Brite Hierarchies > Protein families: metabolism > Glycosyltransferases
Glycosyltransferases > Polysaccharide > Bacterial polysaccharide (excluding LPS)

[Cross-references]
COG: COG0438
CAZy: GT4

[References]
Yildiz FH and Schoolnik GK. Vibrio cholerae O1 El Tor: identification of a gene cluster required for the rugose colony type, exopolysaccharide production, chlorine resistance, and biofilm formation. Proc Natl Acad Sci U S A 96:4028-33 (1999) doi:10.1073/pnas.96.7.4028
Fong JC et al. Role of Vibrio polysaccharide (vps) genes in VPS production, biofilm formation and Vibrio cholerae pathogenesis. Microbiology 156:2757-69 (2010) doi:10.1099/mic.0.040196-0
